Polymerase switching

Organism: Homo sapiens
Source: Reactome R-HSA-69091

Part of: Leading Strand Synthesis; Lagging Strand Synthesis

After the primers are synthesized, Replication Factor C binds to the 3'-end of the initiator DNA to trigger polymerase switching. The non-processive nature of pol alpha catalytic activity and the tight binding of Replication Factor C to the primer-template junction presumably lead to the turnover of the pol alpha:primase complex. After the Pol alpha-primase primase complex is displaced from the primer, the proliferating cell nuclear antigen (PCNA) binds to form a "sliding clamp" structure. Replication Factor C then dissociates, and DNA polymerase delta binds and catalyzes the processive synthesis of DNA.
Evidence (PubMed): 1670772, 1967833, 1671046

Steps in order:

Reaction 1: RFC binding displaces Pol Alpha
Once the RNA-DNA primer is synthesized, replication factor C (RFC) initiates a reaction called "polymerase switching"; pol delta, the processive enzyme, replaces pol alpha, the priming enzyme. RFC binds to the 3'-end of the RNA-DNA primer on the Primosome, to displace the pol alpha primase complex. The binding of RFC triggers the binding of the primer recognition complex (Tsurimoto and Stillman 1991, Maga et al. 2000, Mossi et al. 2000). RFC is recruited to telomeres via interaction with 5'-phosphate ends of a telomere repeat sequence (Uchiumi et al. 1996, Uchiumi et al. 1999). In budding yeast, the alternative evolutionarily conserved RFC complex in which the RFC1 subunit is substituted with the CTF18 complex (composed of CHTF18, CHTF8 and DSCC1) plays a critical role in telomere maintenance (Hiraga et al. 2006, Gao et al. 2014). The CTF18-RFC complex is also implicated in telomere maintenance in fission yeast (Khair et al. 2010). It was shown that the human CTF18-RFC complex has a redundant function with the RFC pentamer in PCNA loading and DNA replication (Bermudez et al. 2003), but its role in human telomere maintenance has not been studied. Mouse CFT18 complex is necessary for proper development of germ cells (Berkowitz et al. 2012).
RFC Heteropentamer + RNA primer-DNA primer:origin duplex -> RFC Heteropentamer:RNA primer-DNA primer:origin duplex
Takes place in: nucleoplasm
Where:
  RFC Heteropentamer = complex of RFC3, RFC1, RFC5, RFC2, RFC4
  RNA primer-DNA primer:origin duplex = complex of RNA primer:origin duplex:DNA polymerase alpha:primase complex, DNA primer
  RNA primer:origin duplex:DNA polymerase alpha:primase complex = complex of primosome, origin of replication, RNA primer
  primosome = complex of POLA2, POLA1, PRIM1:PRIM2
  PRIM1:PRIM2 = complex of PRIM2, PRIM1
  RFC Heteropentamer:RNA primer-DNA primer:origin duplex = complex of RFC Heteropentamer, RNA primer-DNA primer:origin duplex
Evidence (PubMed): 20505337, 10656792, 8954124, 24533124, 23133398, 10329413, 16525505, 10656791, 1671046, 12930902
Follows, from another pathway: The polymerase component of DNA polymerase alpha:primase synthesizes a 20-nucleotide primer at the origin (in DNA replication initiation)
Next: step 2

Reaction 2: Loading of PCNA - Sliding Clamp Formation
The binding of the primer recognition complex involves the loading of the proliferating cell nuclear antigen (PCNA). Replication Factor C (RFC) transiently opens the PCNA toroid in an ATP-dependent reaction, and then allows PCNA to re-close around the double helix adjacent to the primer terminus. This leads to the formation of the "sliding clamp" (Tsurimoto et al. 1990, Mossi and Hubscher 1998). In a human telomere replication model, RFC-mediated PCNA loading increases the processivity of telomeric C-strand synthesis, but does not eliminate polymerase delta stalling on the G-rich template (Lormand et al. 2013).
Interaction of RTEL1 with PCNA is needed for telomere replication and maintenance of telomere integrity (Vannier et al. 2013).
PCNA homotrimer + RFC Heteropentamer:RNA primer-DNA primer:origin duplex + ATP -> ADP + RFC Heteropentamer:RNA primer-DNA primer:origin duplex:PCNA homotrimer
Takes place in: nucleoplasm
Where:
  PCNA homotrimer = complex of 3 PCNA
  RFC Heteropentamer:RNA primer-DNA primer:origin duplex:PCNA homotrimer = complex of PCNA homotrimer, RFC Heteropentamer:RNA primer-DNA primer:origin duplex
Evidence (PubMed): 2165567, 9660172
Next: step 3

Reaction 3: RFC dissociates after sliding clamp formation
It is assumed that, as shown for generic DNA replication (Podust et al. 1998), the RFC complex dissociates from PCNA following sliding clamp formation at the telomere, and the DNA toroid alone tethers pol delta to the DNA.
RFC Heteropentamer:RNA primer-DNA primer:origin duplex:PCNA homotrimer -> RFC Heteropentamer + RNA primer-DNA primer:origin duplex:PCNA
Takes place in: nucleoplasm
Where:
  RNA primer-DNA primer:origin duplex:PCNA = complex of PCNA homotrimer, RNA primer-DNA primer:origin duplex
Evidence (PubMed): 9822671
Next: step 4

Reaction 4: Formation of Processive Complex
The loading of proliferating cell nuclear antigen (PCNA) leads to recruitment of pol delta, the process of polymerase switching. Human PCNA is a homotrimer of 36 kDa subunits that form a toroidal structure. The loading of PCNA by RFC is a key event in the transition from the priming mode to the extension mode of DNA synthesis. The processive complex is composed of the pol delta holoenzyme and PCNA (Murakami et al.2010). Both PCNA and the DNA polymerase delta are needed for telomeric C-strand synthesis in a human telomere replication model (Lormand et al. 2013).
RNA primer-DNA primer:origin duplex:PCNA + DNA Polymerase delta tetramer -> Processive complex
Takes place in: nucleoplasm
Where:
  DNA Polymerase delta tetramer = complex of POLD2, POLD4, POLD3, POLD1
  Processive complex = complex of RNA primer-DNA primer:origin duplex:PCNA, DNA Polymerase delta tetramer
Evidence (PubMed): 1682322, 1974050, 7378348, 20826785, 9191022, 10751307, 8104944, 1671046, 7713898
Leads on, in another pathway, to: Formation of Okazaki fragments (in Processive synthesis on the lagging strand)

Participating genes (14): PCNA, POLA1, POLA2, POLD1, POLD2, POLD3, POLD4, PRIM1, PRIM2, RFC1, RFC2, RFC3, RFC4, RFC5